EC 2.1.1.49: amine N-methyltransferase

Reaction catalysed:
- a primary amine + S-adenosyl-L-methionine = a methylated primary amine + S-adenosyl-L-homocysteine + H(+)
- a secondary amine + S-adenosyl-L-methionine = a methylated secondary amine + S-adenosyl-L-homocysteine + H(+)
- a tertiary amine + S-adenosyl-L-methionine = a methylated tertiary amine + S-adenosyl-L-homocysteine + H(+)
Other names: arylamine N-methyltransferase; nicotine N-methyltransferase; tryptamine N-methyltransferase
Comments:
- An enzyme of very broad specificity; many primary, secondary and tertiary amines can act as acceptors, including tryptamine, aniline, nicotine and a variety of drugs and other xenobiotics.
- Formerly EC 2.1.1.81.
Class: Transferases (EC 2.-.-.-) > Transferring one-carbon groups (EC 2.1.-.-) > Methyltransferases (EC 2.1.1.-)
Rhea reactions: a primary amine + S-adenosyl-L-methionine = a methylated primary amine + S-adenosyl-L-homocysteine + H(+) (RHEA:23136); a secondary amine + S-adenosyl-L-methionine = a methylated secondary amine + S-adenosyl-L-homocysteine + H(+) (RHEA:53924); a tertiary amine + S-adenosyl-L-methionine = a methylated tertiary amine + S-adenosyl-L-homocysteine + H(+) (RHEA:53928)

Swiss-Prot proteins (4 in 4 organisms):
- Homo sapiens (Human): INMT (O95050)
- Mus musculus (Mouse): Inmt (P40936)
- Oryctolagus cuniculus (Rabbit): INMT (O97972)
- Pongo abelii (Sumatran orangutan) (Pongo pygmaeus abelii): INMT (Q5RFR7)
